N(6)-acetyl-L-lysyl-[histone] (cpd42133) in ModelSEED biochemistry

Formed in:
- Acetyl-CoA + L-lysyl-[histone] <=> CoA + H+ + N(6)-acetyl-L-lysyl-[histone] (rxn49446)
Consumed in:
- H2O + N(6)-acetyl-L-lysyl-[histone] <=> Acetate + L-lysyl-[histone] (rxn54423)